Comparison of the proteomics analysis by KEGG pathway and PPI network analysis
Comprehensive Proteomic Profiling of Urinary Exosomes and Identification of Potential Non-invasive Early Biomarkers of Alzheimer’s Disease in 5XFAD Mouse Model. Zhiqi Song, et al. Front Genet. 2020;11:565479. PMC7674956, F4

Comparison of the proteomics analysis by KEGG pathway and PPI network analysis. (A) Kyoto Encyclopedia of Genes and Genomes (KEGG) pathway analysis (the top 15 proteins with the greatest fold enrichment are shown). Dot plots of enriched KEGG pathways in differential proteins. The x axis shows the fold enrichment of each KEGG pathway, whereas the color denotes the P-value and the area of the dots represents the number of genes assigned to each KEGG pathway. The y axis displays KEGG pathway term. (B) PPI analysis showed the differential proteins are involved in different network. Red indicated upregulated genes, and green indicated downregulated genes in the present study.
